Organism: Homo sapiens
Source: CollecTRI2
Regulator class: transcription cofactor
Content: signed links from curated resources and from text mining of abstracts (ExTRI2); counts in brackets are statements of an increase or a decrease

Activated targets (52):
- ACKR3 (atypical chemokine receptor 3): ExTRI2; PMID 31018661
- BCL6 (BCL6 transcription repressor): ExTRI2 (3 up, 0 down); PMID 37681868
- BMI1 (BMI1 proto-oncogene, polycomb ring finger): ExTRI2 (3 up, 0 down); PMID 14560011
- CADM3 (cell adhesion molecule 3): ExTRI2; PMID 31313299
- CASP8 (caspase 8): ExTRI2; PMID 23212831
- CCL2 (C-C motif chemokine ligand 2): ExTRI2; PMID 36594555
- CDH2 (cadherin 2): ExTRI2; PMID 22761414
- CDKN1B (cyclin dependent kinase inhibitor 1B): ExTRI2; PMID 23212831
- CDKN2B (cyclin dependent kinase inhibitor 2B): ExTRI2; PMID 23212831
- CHUK (component of inhibitor of nuclear factor kappa B kinase complex): ExTRI2; PMID 27216153
- E2F3 (E2F transcription factor 3): ExTRI2; PMID 22814619
- ERBB3 (erb-b2 receptor tyrosine kinase 3): ExTRI2; PMID 18358466, 15750185
- ERCC1 (ERCC excision repair 1, endonuclease non-catalytic subunit): ExTRI2; PMID 26384430
- ESR1 (estrogen receptor 1): ExTRI2 (2 up, 0 down); PMID 23811274
- FOXL2 (forkhead box L2): ExTRI2; PMID 19757380
- GATA2 (GATA binding protein 2): ExTRI2 (2 up, 0 down); PMID 34715054, 26325290
- GATA4 (GATA binding protein 4): ExTRI2; PMID 27818139
- GZMA (granzyme A): ExTRI2; PMID 23212831
- IFI27 (interferon alpha inducible protein 27): ExTRI2; PMID 23212831
- IFNA1 (interferon alpha 1): ExTRI2; PMID 23212831
- ISG15 (ISG15 ubiquitin like modifier): ExTRI2; PMID 36594555
- ISL1 (ISL LIM homeobox 1): ExTRI2; PMID 27818139
- KRT12 (keratin 12): ExTRI2 (2 up, 0 down); PMID 19632219
- LDHB (lactate dehydrogenase B): ExTRI2; PMID 24083546
- LDHD (lactate dehydrogenase D): ExTRI2; PMID 24083546
- LEFTY2 (left-right determination factor 2): ExTRI2 (2 up, 0 down); PMID 23899608, 15475956, 15750185
- MCL1 (MCL1 apoptosis regulator, BCL2 family member): ExTRI2; PMID 34715054
- MLST8 (MTOR associated protein MLST8): ExTRI2; PMID 23212831
- MMP9 (matrix metallopeptidase 9): ExTRI2, TFactS, NTNU Curated (5 up, 0 down); PMID 16619037
- MYH7 (myosin heavy chain 7): ExTRI2; PMID 22761414
- NANOG (Nanog homeobox): ExTRI2; PMID 25377420
- NFATC4 (nuclear factor of activated T cells 4): ExTRI2; PMID 22761414
- NKX2-5 (NK2 homeobox 5): ExTRI2; PMID 22761414
- NODAL (nodal growth differentiation factor): ExTRI2 (2 up, 1 down); PMID 15475956, 15750185, 21224256
- NR4A1 (nuclear receptor subfamily 4 group A member 1): ExTRI2; PMID 17537799
- NR5A1 (nuclear receptor subfamily 5 group A member 1): ExTRI2; PMID 17537799
- NUCLEOLIN (nucleolin multifunctional protein): ExTRI2; PMID 30291252
- OAS2 (2'-5'-oligoadenylate synthetase 2): ExTRI2; PMID 36594555
- PCGF2 (polycomb group ring finger 2): ExTRI2 (3 up, 0 down); PMID 14560011
- PDK2 (pyruvate dehydrogenase kinase 2): ExTRI2; PMID 24083546
- PPARG (peroxisome proliferator activated receptor gamma): ExTRI2 (3 up, 1 down); PMID 33691475, 18495890, 29203644
- PPARGC1A (PPARG coactivator 1 alpha): ExTRI2 (2 up, 0 down); PMID 36636166, 30891782
- SERPINB5 (serpin family B member 5): ExTRI2; PMID 23212831
- SF1 (splicing factor 1): ExTRI2 (5 up, 0 down); PMID 19757380, 17537799, 19457926
- SRY (sex determining region Y): ExTRI2; PMID 19457926
- SUCO (SUN domain containing ossification factor): ExTRI2; PMID 9887100
- TBX5 (T-box transcription factor 5): ExTRI2; PMID 27818139
- TFAP2C (transcription factor AP-2 gamma): ExTRI2; PMID 24456003
- TNFRSF1A (TNF receptor superfamily member 1A): ExTRI2; PMID 23212831
- TNFRSF25 (TNF receptor superfamily member 25): ExTRI2; PMID 23212831
- WNT4 (Wnt family member 4): ExTRI2; PMID 19757380
- WNT5A (Wnt family member 5A): ExTRI2; PMID 17644732

Repressed targets (37):
- ADIPOQ (adiponectin, C1Q and collagen domain containing): ExTRI2 (0 up, 3 down); PMID 30891782
- AKT1 (AKT serine/threonine kinase 1): ExTRI2 (1 up, 2 down); PMID 24083546, 29072699, 34151583
- BAX (BCL2 associated X, apoptosis regulator): ExTRI2; PMID 21660965
- BNIP3L (BCL2 interacting protein 3 like): ExTRI2; PMID 18158893
- CASP1 (caspase 1): ExTRI2; PMID 35789404
- CCL20 (C-C motif chemokine ligand 20): ExTRI2 (1 up, 1 down); PMID 29399152
- CCND1 (cyclin D1): ExTRI2; PMID 23212831
- CDKN1A (cyclin dependent kinase inhibitor 1A): ExTRI2 (1 up, 3 down); PMID 22814619, 29072699, 23212831
- CDKN2A (cyclin dependent kinase inhibitor 2A): ExTRI2 (1 up, 1 down); PMID 14560011, 19951693
- CEBPA (CCAAT enhancer binding protein alpha): ExTRI2, NTNU Curated (3 up, 1 down); PMID 18358466, 33691475
- FBXO32 (F-box protein 32): ExTRI2; PMID 19032942
- FGF9 (fibroblast growth factor 9): ExTRI2; PMID 19757380
- GATA6 (GATA binding protein 6): ExTRI2; PMID 24265312
- HIF1A (hypoxia inducible factor 1 subunit alpha): ExTRI2 (2 up, 7 down); PMID 15051727, 12778114, 9887100, 25956243, 12149478, 28273070, 32728529, 18158893
- IL18 (interleukin 18): ExTRI2; PMID 35789404
- IL1B (interleukin 1 beta): ExTRI2 (0 up, 2 down); PMID 35789404
- IL6 (interleukin 6): ExTRI2; PMID 35789404
- IRF1 (interferon regulatory factor 1): ExTRI2; PMID 34365659
- IRS2 (insulin receptor substrate 2): ExTRI2 (0 up, 6 down); PMID 34151583
- KIT (KIT proto-oncogene, receptor tyrosine kinase): ExTRI2; PMID 17644732
- KLF4 (KLF transcription factor 4): ExTRI2; PMID 19632219, 25377420, 22761414
- MMP1 (matrix metallopeptidase 1): ExTRI2, TRRUST, SIGNOR, NTNU Curated (0 up, 9 down); PMID 12960175, 20826544, 19296301, 26687824
- MMP13 (matrix metallopeptidase 13): ExTRI2, TRRUST, SIGNOR (0 up, 11 down); PMID 12960175, 18054336, 30891766, 19296301, 22148954, 26687824
- MMP2 (matrix metallopeptidase 2): ExTRI2; PMID 23212831
- NLRP3 (NLR family pyrin domain containing 3): ExTRI2; PMID 35789404
- PDK4 (pyruvate dehydrogenase kinase 4): ExTRI2 (1 up, 1 down); PMID 24083546
- PGK1 (phosphoglycerate kinase 1): ExTRI2; PMID 12149478
- POU5F1 (POU class 5 homeobox 1): ExTRI2; PMID 22761414
- RELA (RELA proto-oncogene, NF-kB subunit): ExTRI2; PMID 35789404
- SLC2A1 (solute carrier family 2 member 1): ExTRI2; PMID 12149478
- SOX2 (SRY-box transcription factor 2): ExTRI2; PMID 22761414
- STAT1 (signal transducer and activator of transcription 1): ExTRI2; PMID 34365659
- TERT (telomerase reverse transcriptase): ExTRI2; PMID 23212831
- TNF (tumor necrosis factor): ExTRI2; PMID 35789404
- TP53 (tumor protein p53): ExTRI2 (1 up, 3 down); PMID 29072699, 21165656
- TRIM63 (tripartite motif containing 63): ExTRI2; PMID 19032942
- VEGFA (vascular endothelial growth factor A): ExTRI2 (5 up, 6 down); PMID 22504313, 34151583, 19035510, 28008154, 22735262, 28687891, 24848765, 12149478

Targets with no sign in the literature, given a positive sign by the database's default rules (15):
- KAT2A (lysine acetyltransferase 2A): ExTRI2; PMID 36636166
- SOX4 (SRY-box transcription factor 4): ExTRI2; PMID 29072699
- PPARA (peroxisome proliferator activated receptor alpha): ExTRI2; PMID 17259669
- PAX6 (paired box 6): ExTRI2; PMID 19632219
- HES1 (hes family bHLH transcription factor 1): ExTRI2; PMID 22308296
- PHLDA3 (pleckstrin homology like domain family A member 3): ExTRI2; PMID 29072699
- CORO1A (coronin 1A): ExTRI2; PMID 22308296
- PITX2 (paired like homeodomain 2): ExTRI2; PMID 15750185
- LEFTY1 (left-right determination factor 1): ExTRI2; PMID 15750185
- ANGPTL4 (angiopoietin like 4): ExTRI2; PMID 15051727
- TBX3 (T-box transcription factor 3): ExTRI2; PMID 25377420
- HK1 (hexokinase 1): ExTRI2; PMID 24265312
- EGR1 (early growth response 1): ExTRI2; PMID 22308296
- SMAD3 (SMAD family member 3): ExTRI2; PMID 16619037
- SLC16A3 (solute carrier family 16 member 3): ExTRI2; PMID 24803182

Regulator: CITED2 (Cbp/p300 interacting transactivator with ED-rich tail 2)
